MNXR159846: O-antigen group O:16 polymerase yielding a long O antigen chain length (25 repeat units)

Reaction: Periplasmic O antigen group O:16 polysaccharide with a long chain length (25 repeat units) (MNXM1092295) + 24 undecaprenyl diphosphate (MNXM1364680) = 25 Cytoplasmic O antigen group O:16 repeat unit on undecaprenyl diphosphate carrier (MNXM1094360)
Not balanced or not checked.

The same reaction in each source database:
- BiGG OA16PL (O-antigen group O:16 polymerase yielding a long O antigen chain length (25 repeat units)): 24 Undecaprenyl diphosphate + Periplasmic O antigen group O:16 polysaccharide with a long chain length (25 repeat units) = 25 Cytoplasmic O antigen group O:16 repeat unit on undecaprenyl diphosphate carrier
